A KEGG ortholog group

Pathways:
* Th17 cell differentiation (map04659)
* Circadian rhythm (map04710)
* Inflammatory bowel disease (map05321)

Diseases:
* IFN-gamma/IL-12 axis (H00089)

Functional classification:
* KEGG Orthology (KO) > Brite Hierarchies > Protein families: genetic information processing > Transcription factors
* KEGG Orthology (KO) > Brite Hierarchies > Protein families: signaling and cellular processes > Nuclear receptors
* Transcription factors > Eukaryotic type > Zinc finger > Cys4 thyroid hormone receptor-like
* Nuclear receptors > 1. Thyroid hormone like > 1F. RAR-related orphan receptor

The ortholog described above: RAR-related orphan receptor gamma
KEGG ortholog K08534
Symbol: NR1F3, RORC

Genes in model organisms:
* Homo sapiens (human): RORC
* Mus musculus (house mouse): Rorc
* Rattus norvegicus (rat): Rorc

References:
* Jetten AM. Retinoid-related orphan receptors (RORs): critical roles in development, immunity, circadian rhythm, and cellular metabolism. Nucl Recept Signal 7:e003 (2009) doi:10.1621/nrs.07003
* Hirose T et al. ROR gamma: the third member of ROR/RZR orphan receptor subfamily that is highly expressed in skeletal muscle. Biochem Biophys Res Commun 205:1976-83 (1994) PMID:7811290
